MSS1 (SGD:S000004625)
GO-CAM causal activity model. Organism: Saccharomyces cerevisiae S288C.

Annotated activities:
- MSS1 has GTP binding [sequence similarity: PMID 8392589]
- MSS1 acts in mitochondrial tRNA wobble uridine modification [mutant phenotype: PMID 15509579]
Other statements:
- MSS1 (located in cytosol) [high throughput direct assay: PMID 26928762]
- MSS1 (located in mitochondrial inner membrane) [direct assay: PMID 11604502]
- MSS1 (located in mitochondrion) [high throughput direct assay: PMID 16823961]